Histidine Metabolism in Shigella dysenteriae Sd197
Subsystem of iSDY_1059, a genome-scale metabolic model of Shigella dysenteriae Sd197. It holds 10 reactions and 9 genes.

reaction | equation | compartment | EC | gene rule | PMID
Phosphoribosylpyrophosphate synthetase | ATP + Alpha-D-Ribose 5-phosphate <=> AMP + H+ + 5-Phospho-alpha-D-ribose 1-diphosphate | cytosol | 2.7.6.1 | prsA | -
ATP phosphoribosyltransferase | ATP + 5-Phospho-alpha-D-ribose 1-diphosphate => Diphosphate + 1-(5-Phosphoribosyl)-ATP | cytosol | 2.4.2.17 | hisG | -
Phosphoribosyl-ATP pyrophosphatase | H2O + 1-(5-Phosphoribosyl)-ATP => H+ + Diphosphate + 1-(5-Phosphoribosyl)-AMP | cytosol | 3.6.1.31 | hisI | -
Phosphoribosyl-AMP cyclohydrolase | H2O + 1-(5-Phosphoribosyl)-AMP => 1-(5-Phosphoribosyl)-5-[(5-phosphoribosylamino)methylideneamino]imidazole-4-carboxamide | cytosol | 3.5.4.19 | hisI | -
1-(5-phosphoribosyl)-5-[(5-phosphoribosylamino)methylideneamino)imidazole-4-carboxamide isomerase | 1-(5-Phosphoribosyl)-5-[(5-phosphoribosylamino)methylideneamino]imidazole-4-carboxamide <=> 5-[(5-phospho-1-deoxyribulos-1-ylamino)methylideneamino]-1-(5-phosphoribosyl)imidazole-4-carboxamide | cytosol | 5.3.1.16 | hisA | -
Imidazole-glycerol-3-phosphate synthase | L-Glutamine + 5-[(5-phospho-1-deoxyribulos-1-ylamino)methylideneamino]-1-(5-phosphoribosyl)imidazole-4-carboxamide => 5-Amino-1-(5-Phospho-D-ribosyl)imidazole-4-carboxamide + D-erythro-1-(Imidazol-4-yl)glycerol 3-phosphate + L-Glutamate + H+ | cytosol | 4.1.3.-, 2.4.2.- | hisH and hisF | -
Imidazoleglycerol-phosphate dehydratase | D-erythro-1-(Imidazol-4-yl)glycerol 3-phosphate => H2O + 3-(Imidazol-4-yl)-2-oxopropyl phosphate | cytosol | 4.2.1.19 | hisB | -
Histidinol-phosphate transaminase | L-Glutamate + 3-(Imidazol-4-yl)-2-oxopropyl phosphate => 2-Oxoglutarate + L-Histidinol phosphate | cytosol | 2.6.1.9 | hisC | -
Histidinol-phosphatase | H2O + L-Histidinol phosphate => L-Histidinol + Phosphate | cytosol | 3.1.3.15 | hisB | -
Histidinol dehydrogenase | H2O + L-Histidinol + 2 NAD+ => 3 H+ + L-Histidine + 2 NADH | cytosol | 1.1.1.23 | hisD | -